DBN1 (Homo sapiens): relations recorded in Comparative Toxicogenomics Database
Gene-to-gene relations here were derived automatically, often by joining two papers through a shared chemical. They need not mean that one gene acts on the other.

DBN1 has its expression controlled by CYP2E1 [PMID 28385499]; PPARA [PMID 19710929]; TGFB1 [PMID 30165855].
DBN1 has its state changed by OGA.
DBN1 is affected by 17beta-estradiol [PMID 17404688, 19167446, 30165855]; 4,4'-sulfonyldiphenol [PMID 31945527]; Arsenic Trioxide [PMID 19128835, 20458559]; Bisphenol B [PMID 34186270]; Enterolactone [PMID 19167446]; FR900359 [PMID 37730182]; N-methyl-4-phenylpyridinium [PMID 12710931]; Resveratrol [PMID 19167446]; S-(1,2-dichlorovinyl)-L-cysteine [PMID 35811015]; aflatoxin B1 [PMID 30157460]; all-trans-retinoic acid [PMID 33167477]; amiodarone [PMID 19774075]; atrazine [PMID 22378314, 25929836]; benzo[a]pyrene [PMID 27901495, 30157460, 32234424, 32417428]; benzo[e]pyrene [PMID 30157460]; bisphenol A [PMID 31601247, 32512148, 33376534, 34186270, 37567409]; bisphenol F [PMID 34186270]; bortezomib [PMID 20977926]; caffeine [PMID 35688186]; cisplatin [PMID 27594783]; cobalt dichloride [PMID 19320972]; copper(II) sulfate [PMID 19549813]; coumarin [PMID 35688186]; coumestrol [PMID 19167446]; cyclosporin A [PMID 20106945, 25562108, 27989131].
DBN1 is affected by cytarabine [PMID 19194470]; diazinon [PMID 22964155]; diethylstilbestrol [PMID 36621641]; enzyme inhibitor [PMID 23301498]; ethanol [PMID 28385499]; gallic acid [PMID 34408198]; hexadecanoic acid [PMID 28073184]; isotretinoin [PMID 20436886]; ivermectin [PMID 32959892]; lead(0) [PMID 28903495]; lipopolysaccharide [PMID 35811015]; methapyrilene [PMID 30157460]; methyl methanesulfonate [PMID 23649840, 26011545]; ozone [PMID 35430440]; paracetamol [PMID 29067470]; perfluorononanoic acid [PMID 32588087]; phenobarbital [PMID 19159669]; pirinixic acid [PMID 19710929, 28385499]; progesterone [PMID 17404688]; quercetin [PMID 21632981]; ribonucleotide; sarin [PMID 19522546]; sodium arsenite [PMID 34032870]; temozolomide [PMID 31758290]; thimerosal [PMID 27188386].
DBN1 is affected by valproic acid [PMID 25979313, 29154799].